3,5-dicaffeoylquinic acid
Homo sapiens, Comparative Toxicogenomics Database, MeSH C100434

3,5-dicaffeoylquinic acid binds to protein:
- IGF1R (PMID 34338272)
